Kinetic measurements of one enzymatic reaction
Homo sapiens: In linear amides (EC 3.5.1), HDAC3 (O15379). Source: Kinetics and comparative reactivity of human class I and class IIb histone deacetylases (PMID 15323567).
  - forward direction; tissue colon; inhibited by Trichostatin A; rate law Competitive inhibition (rev); recombinant; pH 7.4, 22 °C; kcat 1.5 ± 0.1 s^-1, concentration(Acetylhistone) 1e-06 to 8e-05 M, concentration(Trichostatin A) 0 to 1e-09 M, concentration(unknown compound) 2e-10 M, Km(Acetylhistone) 3.5e-05 ± 1e-06 M, Ki(Trichostatin A) 5.8e-10 ± 7e-11 M
Homo sapiens: In linear amides (EC 3.5.1), HDAC1 (Q13547). Source: Kinetics and comparative reactivity of human class I and class IIb histone deacetylases (PMID 15323567).
  - forward direction; tissue uterus; inhibited by Trichostatin A; rate law Competitive inhibition (rev); recombinant; pH 7.4, 22 °C; concentration(Trichostatin A) 0 to 1e-09 M, concentration(unknown compound) 2e-10 M, concentration(Acetylhistone) 1e-06 to 8e-05 M, Ki(Trichostatin A) 2.3e-10 ± 2e-11 M, Km(Acetylhistone) 2.5e-05 ± 3e-06 M, kcat 2.8 ± 0.2 s^-1
Homo sapiens: In linear amides (EC 3.5.1), HDAC2 (Q92769). Source: Kinetics and comparative reactivity of human class I and class IIb histone deacetylases (PMID 15323567).
  - forward direction; tissue placenta; inhibited by Trichostatin A; rate law Competitive inhibition (rev); recombinant; pH 7.4, 22 °C; concentration(Acetylhistone) 1e-06 to 8e-05 M, concentration(Trichostatin A) 0 to 1e-09 M, Km(Acetylhistone) 3.2e-05 ± 4e-06 M, kcat 2 ± 0.2 s^-1, concentration(unknown compound) 2e-10 M, Ki(Trichostatin A) 7.6e-10 ± 5e-11 M
Homo sapiens: In linear amides (EC 3.5.1), HDAC10 (Q969S8). Source: Kinetics and comparative reactivity of human class I and class IIb histone deacetylases (PMID 15323567).
  - forward direction; tissue liver; inhibited by Trichostatin A; rate law Competitive inhibition (rev); recombinant; pH 7.4, 22 °C; concentration(Trichostatin A) 0 to 1e-09 M, Ki(Trichostatin A) 7e-09 ± 2e-09 M, concentration(unknown compound) 2e-10 M, kcat 0.006 ± 0.002 s^-1, Km(Acetylhistone) 3.6e-05 ± 3e-06 M, concentration(Acetylhistone) 1e-06 to 8e-05 M
Homo sapiens: In linear amides (EC 3.5.1), HDAC8 (Q9BY41). Source: Kinetics and comparative reactivity of human class I and class IIb histone deacetylases (PMID 15323567).
  - forward direction; inhibited by Trichostatin A; rate law Competitive inhibition (rev); recombinant; pH 7.4, 22 °C; concentration(Trichostatin A) 0 to 1e-09 M, Ki(Trichostatin A) 1.3e-07 ± 2e-08 M, concentration(Acetylhistone) 1e-06 to 8e-05 M, concentration(unknown compound) 2e-10 M
Homo sapiens: In linear amides (EC 3.5.1), HDAC6 (Q9UBN7). Source: Kinetics and comparative reactivity of human class I and class IIb histone deacetylases (PMID 15323567).
  - forward direction; tissue liver; inhibited by Trichostatin A; rate law Competitive inhibition (rev); recombinant; pH 7.4, 22 °C; concentration(unknown compound) 2e-10 M, kcat 0.7 ± 0.2 s^-1, Km(Acetylhistone) 1.8e-05 ± 2e-06 M, concentration(Trichostatin A) 0 to 1e-09 M, concentration(Acetylhistone) 1e-06 to 8e-05 M, Ki(Trichostatin A) 9.9e-10 ± 3.8e-10 M
Mus musculus: histone deacetylase (EC 3.5.1.98). Source: Potent and specific inhibition of mammalian histone deacetylase both in vivo and in vitro by trichostatin A (PMID 2211619).
  - forward direction; tissue FM3A cell; inhibited by Trichostatin A; rate law Noncompetitive inhibition; pH 7.3, 37 °C; concentration(Acetylhistone) 0.004 to 0.04 mg/ml, concentration(Trichostatin A) 0 to 5e-09 M, Km(Acetylhistone) 0.01 mg/ml, Ki(Trichostatin A) 3.4e-09 M
  - forward direction; tissue TR303 cell; inhibited by Trichostatin A; Km(Acetylhistone) 0.01 mg/ml, concentration(Trichostatin A) 0 to 1.2e-08 M, Ki(Trichostatin A) 3.1e-08 M, concentration(Acetylhistone) 0.005 to 0.025 mg/ml
Mus musculus: histone deacetylase (EC 3.5.1.98), Hdac1 (O09106). Source: 3-(4-Aroyl-1-methyl-1H-pyrrol-2-yl)-N-hydroxy-2-propenamides as a new class of synthetic histone deacetylase inhibitors. 3. Discovery of novel lead compounds through structure-based drug design and docking studies (PMID 14998325).
  - forward direction; tissue B lymphoma cell line A20; inhibited by 3-(2-Benzoyl-1-methyl-1H-pyrrol-4-yl)-N-hydroxy-2-propenamide; rate law Inhibition; 37 °C; concentration(Acetylhistone) 4 mg/ml, Ki(3-(2-Benzoyl-1-methyl-1H-pyrrol-4-yl)-N-hydroxy-2-propenamide) 3e-08 M, IC50(3-(2-Benzoyl-1-methyl-1H-pyrrol-4-yl)-N-hydroxy-2-propenamide) 7.8e-07 ± 4e-08 M
  - forward direction; tissue B lymphoma cell line A20; inhibited by 3-(2-Benzoyl-1-methyl-1H-pyrrol-5-yl)-N-hydroxy-2-propenamide; rate law Inhibition; 37 °C; concentration(Acetylhistone) 4 mg/ml, IC50(3-(2-Benzoyl-1-methyl-1H-pyrrol-5-yl)-N-hydroxy-2-propenamide) 2.5e-07 ± 1e-08 M, Ki(3-(2-Benzoyl-1-methyl-1H-pyrrol-5-yl)-N-hydroxy-2-propenamide) 2e-08 M
Zea mays: histone deacetylase (EC 3.5.1.98), HDT1 (O24591), HDT2 (Q9M4U5), HDT3 (Q9M4U4). Source: 3-(4-Aroyl-1-methyl-1H-2-pyrrolyl)-N-hydroxy-2-propenamides as a new class of synthetic histone deacetylase inhibitors. 2. Effect of pyrrole-C2 and/or -C4 substitutions on biological activity (PMID 14971890).
  - forward direction; inhibited by Methyl (4-benzoyl-1-methyl-1H-pyrrol-2-yl)acetate
  - forward direction; inhibited by Methyl (5-benzoyl-1-methyl-1H-pyrrol-2-yl)acetate
  - forward direction; inhibited by Methyl (3-benzoyl-1-methyl-1H-pyrrol-2-yl)acetate
  - forward direction; inhibited by 2-(1-Methyl-4-phenylacetyl-1H-pyrrol-2-yl)methyliden-N,N-dihydroxymalonamide
  - forward direction; inhibited by N-Hydroxy-3-[1-methyl-4-(5-phenylpentanoyl)-1H-pyrrol-2-yl]propenamide
  - forward direction; inhibited by Valproate sodium
  - forward direction; inhibited by Trichostatin A
  - forward direction; inhibited by Suberoylanilide hydroxamic acid
  - forward direction; inhibited by Trapoxin
  - forward direction; inhibited by HC-toxin
  - forward direction; inhibited by N-Hydroxy-3-[1-methyl-4-(3-phenylpropionyl)-1H-pyrrol-2-yl]-2-propenamide
  - forward direction; inhibited by 3-(4-Benzoyl-1-methyl-1H-pyrrol-2-yl)-N-hydroxy-2-propenamide
  - forward direction; inhibited by 3-(1-Methyl-4-phenylacetyl-1H-pyrrol-2-yl)-N-hydroxy-2-propenamide
  - forward direction; inhibited by 3-(1-Methyl-4-(3-phenyl-2-propenyl)-1H-pyrrol-2-yl)-N-hydroxy-2-propenamide
Zea mays: histone deacetylase (EC 3.5.1.98), HDT1 (O24591), HDT2 (Q9M4U5), HDT3 (Q9M4U4). Source: 3-(4-Aroyl-1-methyl-1H-pyrrol-2-yl)-N-hydroxy-2-propenamides as a new class of synthetic histone deacetylase inhibitors. 3. Discovery of novel lead compounds through structure-based drug design and docking studies (PMID 14998325).
  - forward direction; inhibited by 3-(2-Benzoyl-1-methyl-1H-pyrrol-5-yl)-N-hydroxy-2-propenamide
  - forward direction; inhibited by 3-(2-Benzoyl-1-methyl-1H-pyrrol-4-yl)-N-hydroxy-2-propenamide
Zea mays: histone deacetylase (EC 3.5.1.98), HDT1 (O24591), HDT2 (Q9M4U5), HDT3 (Q9M4U4). Source: Purification and characterization of a high molecular weight histone deacetylase complex (HD2) of maize embryos (PMID 8961957).
  - forward direction; tissue embryo; rate law Michaelis-Menten; pH 7.5, 30 °C; Km(Acetylhistone) 5.5e-05 M
  - forward direction; tissue embryo; inhibited by Fe3+
  - forward direction; tissue embryo; inhibited by Zn2+
  - forward direction; tissue embryo; inhibited by Cu2+
  - forward direction; tissue embryo; inhibited by Mg2+
  - forward direction; tissue embryo; inhibited by Ca2+

Reaction: H2O + Acetylhistone <-> Acetate + Histone (SABIO-RK)
MetaNetX Reaction: MNXR132811